Regulated entity: GUSB
Type: protein
Organism: Homo sapiens
Identifier: P08236
Protein name: Beta-glucuronidase

Curated causal relations that act on it:
- ACSS2 (Acetyl-coenzyme A synthetase, cytoplasmic) increases the expression of GUSB by transcriptional regulation.
  Evidence (PMID 28552616): Nucleus-Translocated ACSS2 Promotes Gene Transcription for Lysosomal Biogenesis and Autophagy A chromatin immunoprecipitation (ChIP) assay with antibodies against TFEB or ACSS2 demonstrated that glucose deprivation results in the binding of TFEB (Figure 3D) and ACSS2 (Figure 3E) to the promoter regions of CTSA, GBA, GUSB, and LAMP1 These results indicated that TFEB and ACSS2 are mutually required for their binding to the promoter regions of lysosomal genes. In line with these findings, glucose deprivation induced mRNA (Figure 3F) and protein (Figure 3G) expression for these lysosomal genes, which was largely abrogated by knockin of ACSS2 mutants
- TFEB (Transcription factor EB) increases the expression of GUSB by transcriptional regulation.
  Evidence (PMID 28552616): Nucleus-Translocated ACSS2 Promotes Gene Transcription for Lysosomal Biogenesis and Autophagy A chromatin immunoprecipitation (ChIP) assay with antibodies against TFEB or ACSS2 demonstrated that glucose deprivation results in the binding of TFEB (Figure 3D) and ACSS2 (Figure 3E) to the promoter regions of CTSA, GBA, GUSB, and LAMP1 These results indicated that TFEB and ACSS2 are mutually required for their binding to the promoter regions of lysosomal genes. In line with these findings, glucose deprivation induced mRNA (Figure 3F) and protein (Figure 3G) expression for these lysosomal genes, which was largely abrogated by knockin of ACSS2 mutants